eif4ebp3l (ZFIN:ZDB-GENE-030826-26)
Organism: Danio rerio
Type: Gene Ontology causal activity model

Annotated activities:
- eif4ebp3l acts causally upstream of or within regulation of muscle hypertrophy [mutant phenotype: PMID 24143132]